ferruginol monooxygenase / sugiol synthase
KEGG ortholog K22635
Symbol: CYP76AH3
EC: 1.14.14.60, 1.14.14.65

Reactions catalysed:
- Ferruginol + [Reduced NADPH---hemoprotein reductase] + Oxygen <=> 11-Hydroxyferruginol + [Oxidized NADPH---hemoprotein reductase] + H2O (R11951)
- Ferruginol + 2 [Reduced NADPH---hemoprotein reductase] + 2 Oxygen <=> Sugiol + 2 [Oxidized NADPH---hemoprotein reductase] + 3 H2O (R11977)
- Sugiol + [Reduced NADPH---hemoprotein reductase] + Oxygen <=> 11-Hydroxysugiol + [Oxidized NADPH---hemoprotein reductase] + H2O (R11988)
- 11-Hydroxyferruginol + 2 [Reduced NADPH---hemoprotein reductase] + 2 Oxygen <=> 11-Hydroxysugiol + 2 [Oxidized NADPH---hemoprotein reductase] + 3 H2O (R11990)

Pathways:
- Diterpenoid biosynthesis (map00904)
- Biosynthesis of secondary metabolites (map01110)

Functional classification:
- KEGG Orthology (KO) > Brite Hierarchies > Protein families: metabolism > Cytochrome P450
- Enzymes > 1. Oxidoreductases > 1.14  Acting on paired donors, with incorporation or reduction of molecular oxygen > 1.14.14  With reduced flavin or flavoprotein as one donor, and incorporation of one atom of oxygen into the other donor > 1.14.14.60  ferruginol monooxygenase
- Enzymes > 1. Oxidoreductases > 1.14  Acting on paired donors, with incorporation or reduction of molecular oxygen > 1.14.14  With reduced flavin or flavoprotein as one donor, and incorporation of one atom of oxygen into the other donor > 1.14.14.65  sugiol synthase
- Cytochrome P450 > Cytochrome P450, plant type > CYP76 family

References:
- Guo J et al. Cytochrome P450 promiscuity leads to a bifurcating biosynthetic pathway for tanshinones. New Phytol 210:525-34 (2016) doi:10.1111/nph.13790
